Organism: Aspergillus fumigatus (strain ATCC MYA-4609 / CBS 101355 / FGSC A1100 / Af293) (Neosartorya fumigata)

Member: NADH-cytochrome b5 reductase 1, gene cbr1, UniProt Q4X0B5, EC 1.6.2.2
  2 Fe(III)-[cytochrome b5] + NADH = 2 Fe(II)-[cytochrome b5] + NAD(+) + H(+) [RHEA:46680]
  2 Fe(3+)-[Dph3] + NADH => 2 Fe(2+)-[Dph3] + NAD(+) + H(+) [RHEA:71231]
  Cofactors: FAD
  Location: Mitochondrion outer membrane; Single-pass membrane protein
  Function: NADH-dependent reductase for dph3 and cytochrome b5. Required for the first step of diphthamide biosynthesis, a post-translational modification of histidine which occurs in elongation factor 2. Dph1 and dph2 transfer a 3-amino-3-carboxypropyl (ACP) group from S-adenosyl-L-methionine (SAM) to a histidine residue, the reaction is assisted by a reduction system comprising dph3 and a NADH-dependent reductase, predominantly cbr1. By reducing dph3, also involved in the formation of the tRNA wobble base modification mcm5s 2U (5-methoxycarbonylmethyl-2-thiouridine), mediated by the elongator complex. The cytochrome b5/NADH cytochrome b5 reductase electron transfer system supports the catalytic activity of several sterol biosynthetic enzymes.
  Evidence for the pathway: by similarity
Member: 2-(3-amino-3-carboxypropyl)histidine synthase subunit 1, gene dph1, UniProt Q4X0S7, EC 2.5.1.108
  L-histidyl-[translation elongation factor 2] + S-adenosyl-L-methionine = 2-[(3S)-amino-3-carboxypropyl]-L-histidyl-[translation elongation factor 2] + S-methyl-5'-thioadenosine + H(+) [RHEA:36783]
  Cofactors: [4Fe-4S] cluster
  Location: Cytoplasm
Member: 2-(3-amino-3-carboxypropyl)histidine synthase subunit 2, gene dph2, UniProt Q4WN99
  Cofactors: [4Fe-4S] cluster
  Location: Cytoplasm
  Function: Required for the first step of diphthamide biosynthesis, a post-translational modification of histidine which occurs in elongation factor 2. Dph1 and dph2 transfer a 3-amino-3-carboxypropyl (ACP) group from S-adenosyl-L-methionine (SAM) to a histidine residue, the reaction is assisted by a reduction system comprising dph3 and a NADH-dependent reductase, predominantly cbr1 (By similarity). Facilitates the reduction of the catalytic iron-sulfur cluster found in the dph1 subunit (By similarity).
  Evidence for the pathway: by similarity
Member: Diphthamide biosynthesis protein 3, gene dph3, UniProt Q4WPU8
  [3Fe-4S](1+)-[protein] + Fe(2+)-[Dph3] = [3Fe-4S](0)-[protein] + Fe(3+)-[Dph3] [RHEA:71235]
  2 [3Fe-4S](0)-[protein] + 2 Fe(2+)-[Dph3] + NADH = 2 [4Fe-4S](1+)-[protein] + 2 [Dph3] + NAD(+) + H(+) [RHEA:71239]
  Cofactors: Fe(2+)
  Location: Cytoplasm. Nucleus
  Function: Required for the first step of diphthamide biosynthesis, a post-translational modification of histidine which occurs in elongation factor 2. Dph1 and dph2 transfer a 3-amino-3-carboxypropyl (ACP) group from S-adenosyl-L-methionine (SAM) to a histidine residue, the reaction is assisted by a reduction system comprising dph3 and a NADH-dependent reductase, predominantly cbr1. Acts as an electron donor to reduce the Fe-S cluster in dph1-dph2 keeping the [4Fe-4S] clusters in the active and reduced state. Restores iron to dph1-dph2 iron-sulfur clusters which have degraded from [4Fe-4S] to [3Fe-4S] by donating an iron atom to reform [4Fe-4S] clusters, in a manner dependent on the presence of elongation factor 2 and SAM. Associates with the elongator complex and is required for tRNA Wobble base modifications mediated by the elongator complex. The elongator complex is required for multiple tRNA modifications, including mcm5U (5-methoxycarbonylmethyl uridine), mcm5s 2U (5-methoxycarbonylmethyl-2-thiouridine), and ncm5U (5-carbamoylmethyl uridine).
  Evidence for the pathway: by similarity
Member: Diphthamide biosynthesis protein 4, gene dph4, UniProt Q4WPF7
  Location: Cytoplasm. Nucleus
  Function: Required for the first step of diphthamide biosynthesis, the transfer of 3-amino-3-carboxypropyl from S-adenosyl-L-methionine to a histidine residue. Diphthamide is a post-translational modification of histidine which occurs in elongation factor 2 (By similarity).
Member: Diphthine methyl ester synthase, gene dph5, UniProt Q6MY91, EC 2.1.1.314
  2-[(3S)-amino-3-carboxypropyl]-L-histidyl-[translation elongation factor 2] + 4 S-adenosyl-L-methionine = diphthine methyl ester-[translation elongation factor 2] + 4 S-adenosyl-L-homocysteine + 3 H(+) [RHEA:42652]
  Location: Cytoplasm

Pathway: peptidyl-diphthamide biosynthesis (protein modification) in Aspergillus fumigatus (strain ATCC MYA-4609 / CBS 101355 / FGSC A1100 / Af293) (Neosartorya fumigata).
